UBTF: innate immunity interactions
Curated in InnateDB. Organism: Homo sapiens.

- RNF2 interacts with UBTF (physical association). anti bait coimmunoprecipitation, epithelial cell, prostate gland, PMID 24457600; affinity chromatography technology, PMID 24457600